Dauer formation
Caenorhabditis elegans pathway, WikiPathways WP580
Classified as: signaling pathway

From wormbook:
In response to harsh environmental conditions, C. elegans larvae undergo dauer arrest at the second molt. The past decade has yielded many insights into the signaling pathways and the molecular mechanisms that govern this developmental transition. Dauer pheromone, the major physiologic signal promoting dauer arrest, has been purified, identified, and synthesized. The molecular identities of the vast majority of dauer regulatory genes isolated in initial genetic screens are now known. Physiologic ligands for DAF-12, a nuclear receptor that is the final common target of dauer regulatory pathways, have been identified. The discovery of the Hid (high temperature induction of dauer) phenotype and the results of enhancer screens have greatly expanded the repertoire of dauer regulatory genes. Genomic analysis of dauer arrest has highlighted the role of pathway crosstalk in dauer regulation. Nonetheless, critical questions remain about the mechanistic underpinnings of dauer arrest.

Steps of the pathway (the order is not curated; it follows the arrows of the diagram):
1. DAF-11 -> Cyclic GMP
2. Cyclic GMP -> TAX-4:TAX-2 complex
3. DAF-2/InsR -> AGE-1/PI3K
4. AGE-1/PI3K -> PDK-1
5. PDK-1 -> AKT-1
6. PDK-1 -> AKT-2
7. AKT-1 -| DAF-16/FOXO
8. DAF-16/FOXO is linked to DAF-16/FOXO
9. AKT-2 -| DAF-16/FOXO
10. DAF-4:DAF-1 complex -> DAF-14:DAF-8 complex
11. DAF-14:DAF-8 complex -| DAF-12
12. DAF-12 -> DAF-3:DAF-5 complex
13. DAF-18/PTEN -| AGE-1/PI3K
14. DAF-9 -> Dafachronic acid
15. Dafachronic acid -| DAF-12
16. FTT-2 -| DAF-16/FOXO
17. RLE-1 -| DAF-16/FOXO

Also drawn, without a connecting line: DAF-21 (hsp-90)

Gene products (23): age-1, daf-12, hsp-90, daf-11, tax-4, tax-2, daf-28, akt-1, daf-3, daf-2, ftt-2, daf-14, daf-7, daf-4, daf-16, pdk-1, daf-5, akt-2, daf-18, daf-8, daf-1, daf-9, rle-1

Small molecules: Dafachronic acid, Cyclic GMP

Diagram labels: TGF-Beta-related pathway; Insulin-related pathway; Cyclic nucleotide pathway; daf-c (dauer constitutive) mutants always enter dauer stage; daf-d (dauer-defective) mutants don't enter dauer stage
Notes on components:
- Dafachronic acid: Chemspider link: http://www.chemspider.com/Chemical-Structure.19988767.html
Literature for components:
- Dafachronic acid: PMID 16529801
References:
- Savage-Dunn C (2005) TGF-beta signaling. WormBook. PMID 18050404
- Hu PJ (2007) Dauer. WormBook. PMID 17988074
- Motola DL et al. (2006) Identification of ligands for DAF-12 that govern dauer formation and reproduction in C. elegans. Cell. PMID 16529801